# TUBB2A mutation
KEGG variant 7280v1, Homo sapiens
Type: Loss of function
Gene: TUBB2A  tubulin beta 2A class IIa

[Variations]
mutations; OmimVar: 615101

[Networks]
Regulation of kinetochore-microtubule interactions (nt06515)
Cytoskeleton in neurons (nt06541)

[Diseases]
Complex cortical dysplasia with other brain malformations (H01881)

[References]
Cushion TD et al. De novo mutations in the beta-tubulin gene TUBB2A cause simplified gyral patterning and infantile-onset epilepsy. Am J Hum Genet 94:634-41 (2014) PMID:24702957
